Compound: Cycloprotobuxine C
KEGG compound C10799

Properties
Formula: C27H48N2
Exact mass: 400.3818
Mol weight: 400.6834

Classification
Phytochemical compounds > Alkaloids > Alkaloids derived by amination reactions > Steroid alkaloids

Cross-references
CAS: 1936-70-5
PubChem: 12982
ChEBI: 4029
KNApSAcK: C00002246
3DMET: B04133
NIKKAJI: J14.945D
